fenvalerate
Oryzias latipes, Comparative Toxicogenomics Database, MeSH C017690

Fenvalerate affects the expression of:
- HSPD1 (PMID 12408625)
